Molybdopterin biosynthesis in Crocosphaera subtropica (strain ATCC 51142 / BH68) (Cyanothece sp. (strain ATCC 51142))

Class: Cofactor biosynthesis

Member: GTP 3',8-cyclase, gene moaA (cce_1902), UniProt B1X0G3, EC 4.1.99.22
  GTP + AH2 + S-adenosyl-L-methionine = (8S)-3',8-cyclo-7,8-dihydroguanosine 5'-triphosphate + 5'-deoxyadenosine + L-methionine + A + H(+) [RHEA:49576]
  Cofactors: [4Fe-4S] cluster
  Function: Catalyzes the cyclization of GTP to (8S)-3',8-cyclo-7,8-dihydroguanosine 5'-triphosphate.
  Evidence for the pathway: by sequence model
